A drug

Properties:
- Component: Sinomenium stem, Astragalus root, Jujube, Glycyrrhiza, Ginger, (Atractylodes rhizome | Atractylodes lancea rhizome)

Efficacy:
- Anhidrotic, Antiedemic, Anti-inflammatory, Diuretic, Emmenagogue

The drug described above: Boiogito extract (JP18)
KEGG drug D07040

Classification:
- Therapeutic category of drugs in Japan > 5  Crude drugs and Chinese medicine formulations > 52  Traditional Chinese medicines > 520  Traditional Chinese medicines > 5200  Traditional Chinese medicines
- Classification of Japanese OTC drugs > Kampo preparations > 78 Kampo formulas (210 formulas)
- Risk category of Japanese OTC drugs > Second-class OTC drugs > TCM formulas > Boiogito
- Traditional Chinese Medicine in Japan > Formulas > Formulas for dampness > Diuretic formulas
- Traditional Chinese Medicine in Japan > Formulas > Formulas for dampness > Antirheumatic formulas
- Drugs listed in the Japanese Pharmacopoeia > Crude drugs

Comment:
- Therapeutic category: 5200
- Product: D07040<JP>

Cross-references:
- PubChem: 51091382
